MNXR146332: Ribonucleoside-diphosphate reductase (UDP)

Reaction: UDP + Thioredoxin = dUDP + thioredoxin disulfide + H2O
Not balanced or not checked.
Compounds:
- UDP (MNXM1102128; chebi:58223), C9H11N2O12P2, charge -3, SMILES O=C1C=CN([C@@H]2O[C@H](COP(=O)([O-])OP(=O)([O-])[O-])[C@@H](O)[C@H]2O)C(=O)N1
- Thioredoxin (MNXM741334; keggC:C00342), C10H14N4O4S2*4, charge 0, SMILES [*]N[C@@H](CS)C(=O)N[C@@H]([*])C(=O)N[C@@H]([*])C(=O)N[C@@H](CS)C([*])=O
- dUDP (MNXM572; chebi:60471), C9H11N2O11P2, charge -3, SMILES O=C1C=CN([C@H]2C[C@H](O)[C@@H](COP(=O)([O-])OP(=O)([O-])[O-])O2)C(=O)N1
- thioredoxin disulfide (MNXM729076; chebi:18191), C6H8N2O2S2*4, charge 0, SMILES [*]N[C@@H](CSSC[C@H](N[*])C([*])=O)C([*])=O
- H2O (WATER; mnx:WATER), H2O, charge 0, SMILES [H]O[H]
EC numbers: 1.17.4.1 (ribonucleoside-diphosphate reductase)

The same reaction in each source database:
- BiGG RNDR4 (Ribonucleoside-diphosphate reductase (UDP)): DUDP C9H11N2O11P2 + H2O H2O + Oxidized thioredoxin = Reduced thioredoxin + UDP C9H11N2O12P2
- BiGG RNDR4n (Ribonucleoside diphosphate reductase UDP nuclear): DUDP C9H11N2O11P2 + H2O H2O + Oxidized thioredoxin = Reduced thioredoxin + UDP C9H11N2O12P2
